Mature-P17-Matrix (cpd27498) in ModelSEED biochemistry

Synonyms: a mature P17 matrix

MetaCyc Mature-P17-Matrix

Formed in:
- SQNYPIVQ-Cleavage-Sites <=> Mature-P17-Matrix + P24-Capsid-Proteins (rxn21434, EC 3.4.23.50)
- H2O + SQNYPIVQ-Cleavage-Sites <=> Mature-P17-Matrix + P24-Capsid-Proteins (rxn41722, EC 3.4.23.50)